Reaction catalysed:
- 2 a ubiquinol + O2 = 2 a ubiquinone + 2 H2O
Rhea reactions: 2 a ubiquinol + O2 = 2 a ubiquinone + 2 H2O (RHEA:30255)
Cofactors recorded on its proteins: Fe cation (18)

Swiss-Prot proteins (18 in 8 organisms):
- Arabidopsis thaliana (Mouse-ear cress): AOX1A (Q39219), AOX1B (O23913), AOX1C (O22048), AOX2 (O22049), AOX3 (Q8LEE7), AOX4 (Q56X52)
- Batrachochytrium dendrobatidis (strain JAM81 / FGSC 10211) (Frog chytrid fungus): AOX (F4P6T0)
- Glycine max (Soybean) (Glycine hispida): AOX1 (Q07185), AOX2 (Q41266), AOX3 (O03376)
- Mangifera indica (Mango): AOMI 1 (Q40294)
- Nicotiana tabacum (Common tobacco): AOX1 (Q41224), AOX2 (Q40578)
- Oryza sativa subsp. japonica (Rice): AOX1A (O82807), AOX1B (O82766), AOX1C (Q8W855)
- Sauromatum venosum (Voodoo lily) (Typhonium venosum): AOX1 (P22185)
- Trachipleistophora hominis (Microsporidian parasite): AOX (D5JAJ1)

This is EC 1.10.3.11, ubiquinol oxidase (non-electrogenic).
Other names: cyanide-insensitive oxidase; plant alternative oxidase; ubiquinol oxidase
Class: Oxidoreductases (EC 1.-.-.-) > Acting on diphenols and related substances as donors (EC 1.10.-.-) > With oxygen as acceptor (EC 1.10.3.-)
Comments:
- The enzyme, described from the mitochondria of plants and some fungi and protists, is an alternative terminal oxidase that is not sensitive to cyanide inhibition and does not generate a proton motive force.
- The function of this oxidase is believed to be dissipating excess reducing power, minimizing oxidative stress, and optimizing photosynthesis in response to changing conditions.
